SERTAD2 (Homo sapiens): relations recorded in Comparative Toxicogenomics Database
This database curates links between chemicals and genes. Its gene-to-gene pairs are inferred by rule, often only because both genes are linked to the same chemical, so the cited papers may not show a direct effect.

SERTAD2 has its expression controlled by NOG [PMID 27188386]; TGFB1 [PMID 30165855].
SERTAD2 has its state changed by AQP7 [PMID 11972053, 32406909]; AQP9 [PMID 11972053, 19341753, 32406909]; AS3MT [PMID 28537708, 32406909]; CTSL [PMID 23968587, 32406909]; GSTO1 [PMID 16930657, 32406909]; PNP [PMID 12928150, 19248796, 32406909]; SLCO1B1 [PMID 16479312, 32406909].
SERTAD2 is affected by (-)-epigallocatechin 3-gallate [PMID 22079256]; 14-Deoxy-11,12-didehydroandrographolide [PMID 22101062]; 17beta-estradiol [PMID 30165855, 31614463]; 2,3,7,8-tetrachlorodibenzodioxine [PMID 19684285, 19692669, 20106945, 21570461, 21632981, 22298810 and 2 more]; 2-methylcholine [PMID 21179406]; 3,3',4,4',5-pentachlorobiphenyl [PMID 19692669]; 4,4'-sulfonyldiphenol [PMID 31601247]; Arsenic Trioxide [PMID 15725085, 22521957]; CGP 52608 [PMID 28238834]; N(alpha)-methyl-L-tryptophan [PMID 31054353]; Selenium [PMID 19244175]; Silver [PMID 26014281]; Vitamin E [PMID 19244175]; aflatoxin B1 [PMID 21641981, 27153756]; arsenite(3-) [PMID 32406909]; benzo[a]pyrene [PMID 20064835, 20106945, 21632981, 21871943, 22316170, 26238291]; caffeine [PMID 35688186]; cisplatin [PMID 21858171, 27594783]; cobalt dichloride [PMID 19376846, 22202117]; copper(II) sulfate [PMID 19549813]; cycloheximide [PMID 19684285]; dicrotophos [PMID 28302478]; dorsomorphin [PMID 27188386]; doxorubicin [PMID 29803840]; ethyl methanesulfonate [PMID 23649840].
SERTAD2 is affected by formaldehyde [PMID 20655997, 23649840]; hydralazine [PMID 17183730]; leflunomide [PMID 28988120]; methyl methanesulfonate [PMID 23649840]; paracetamol [PMID 21420995, 22230336, 33387578]; phenylmercury acetate [PMID 26272509, 27188386]; piroxicam [PMID 21858171]; potassium chromate [PMID 22079256]; urethane [PMID 28818685]; valproic acid [PMID 17183730, 29154799]; zinc dichloride [PMID 22202117].
SERTAD2 is in a complex with G3BP1; RORA.